Pathway: biotin biosynthesis
Organism: Coxiella burnetii (strain CbuG_Q212) (Coxiella burnetii (strain Q212))

Class: Cofactor biosynthesis

Sub-pathway: biotin from 7,8-diaminononanoate
Step 2 of 2: Biotin synthase, gene bioB (CbuG_1000), UniProt B6J074, EC 2.8.1.6
  (4R,5S)-dethiobiotin + (sulfur carrier)-SH + 2 reduced [2Fe-2S]-[ferredoxin] + 2 S-adenosyl-L-methionine = (sulfur carrier)-H + biotin + 2 5'-deoxyadenosine + 2 L-methionine + 2 oxidized [2Fe-2S]-[ferredoxin] [RHEA:22060]
  Cofactors: [4Fe-4S] cluster, [2Fe-2S] cluster
  Evidence for the pathway: by sequence model
